Elicitation as a tool to improve the profiles of high‐value secondary metabolites and pharmacological properties of Hypericum perforatum .
Elicitation as a tool to improve the profiles of high‐value secondary metabolites and pharmacological properties of Hypericum perforatum . Preeti Shakya, et al. J Pharm Pharmacol. 2019 Jan;71(1):70-82. PMC6585710, F2

The molecular mechanism of elicitation: Recognition of elicitors by plasma membrane‐bound receptors results in ion fluxes, Ca2+ burst, cytoplasmic acidification, ROS burst, NADPH oxidase activation, G‐protein activation and mitogen‐activated protein kinase phosphorylation. It also activates downstream signalling pathway messengers like salicylic acid, jasmonic acid and methyl jasmonate. Messengers activate transcription factors and gene expression, which lead to reprogramming secondary metabolism. [Colour figure can be viewed at wileyonlinelibrary.com]
